Pathway figure: Soluble egg antigens of Schistosoma japonicum induce senescence in activated hepatic stellate cells by activation of the STAT3/p53/p21 pathway
Paper: Soluble egg antigens of Schistosoma japonicum induce senescence in activated hepatic stellate cells by activation of the STAT3/p53/p21 pathway. Jinling Chen, et al. Sci Rep. 2016;6:30957. PMC4973244, Figure 8
Candidate Homo sapiens genes, from OCR of the figure and alias matching: SEA, TLR4, MYD88, STAT3

Caption: SEA upregulates the expression of P-STAT3 via the activation of TLR4 signaling. Then, P-STAT3 may contribute to the upregulation of P-p53 as well as its targeting gene, p21. Additionally, SOCS3 is also involved in the process through interaction with p53. Ultimately, the increased level of p21 promotes the senescence of LX-2 cells.
